EC 3.4.24.B4: matrix metalloproteinase-13 (BRENDA) (part 2 of 13)
Reaction: proteolytic degradation of proteins

Protein (continued):
- MMP13 (P45452); Homo sapiens [Zhang 2000, Moy 2000, Kohno 2006, Bikadi 2006, Engel 2005, Maskos 2007, Ahmad 2009a, Lausch 2009, Schnute 2010, Mak 2009, Nuti 2009, Vicini 2011, Naito 2012, Nara 2014a, Lu 2013, Stura 2013, Howes 2014, Nara 2014b, Filomia 2012, Nara 2016, Satish Kumar 2019, Prystupa 2015]
- MMP13 (P45452) (gene Mmp13); Homo sapiens [Lecomte 2011]
- MMP13 (P45452) (recombinant procollagnase expressed in NSO mouse myeloma cells and secreted to the medium); Homo sapiens [Gomis-Rueth 1996]
- mmp13 (Q10835) (precursor fragment); Xenopus laevis [Boeckmann 2003]

Reaction and mechanism:
- proteolytic degradation of proteins (preference for cleavage at Gly- or -Leu); Homo sapiens [Leeman 2002]
- proteolytic degradation of proteins (structure of the catalytic domain); Mus musculus [Botos 1999]

Natural substrates and products:
- MMP-13 causes cartilage degradation; Rattus norvegicus [Baragi 2009]
- MMP-13 degrades intact collagen and participates in situations where rapid and effective remodeling of collagenous extracellular matrix is required; Mus musculus [Yang 2009]
- MMP-13 has wide substrate specificity compared with other MMPs; Homo sapiens [Tabuchi 2009]
- MMP-13 interacts with tissue inhibitor of metalloproteinase-3, fibronectin 1, insulin-like growth factor binding protein 5, and FBJ murine osteosarcoma viral oncogene homologue; Homo sapiens [Ansell 2009]
- MMP-13 is basically capable of degrading all components of the extracellular matrix; Homo sapiens [Leonardi 2010]
- MMP-13 preferentially hydrolyzes collagen type II, and has wide substrate specificity, allowing it to degrade several other forms of collagen and other extracellular matrix components; Ictalurus punctatus [Jiang 2010]
- decrease in types I and III collagen with a concurrent increase in MMP-13 after elastase perfusion in males compared with females, overview; Rattus norvegicus [Cho 2010]
- enzyme expression is limited to situations of rapid extracellular matrix remodeling, transcriptional regulatory mechansim, strict regulation of expression; Homo sapiens [Leeman 2002]
- osteoblastic osteosarcoma cell line UMR 106-01, Ca2+-dependent binding in a two-step mechanism via the required specific 170 kDa enzyme receptor and the required 600 kDa LDL-receptor, internalization and degradation of the enzyme, modeling, the enzyme also binds to mouse fibroblastic cells; Rattus norvegicus [Barmina 1999]
- plasmin-activated MMP-13 can functions as an angiogenic factor. Physiological role of MMP-13: associated with cartilage/bone resorption and collagen remodeling involved in the angiogenic cascade; Gallus gallus [Zijlstra 2004]
- rat MMP13 is a better gelatinase than a collagenase. Injection of catalytically active recombinant MMP13 enzyme into a rat knee joint to induce cartilage damage; Rattus norvegicus [Li 2011]
- role for enzyme in regulating dermal fibroblast survival, proliferation, and interaction in 3D collagen; Homo sapiens [Toriseva 2006]
- Collagen + H2O -> ?; Homo sapiens [Nuti 2009]
- Collagen IV + H2O -> ?; Mus musculus [Lederle 2010]
- Collagen type I + H2O -> ? (Interstitial fibers of collagen type I in the plaque can be degraded by MMP13 specifically. MMP13 is capable of degrading collagen type I in the upstream atherosclerotic lesions); Mus musculus [Cheng 2009]
- collagen type II + H2O -> ?; Homo sapiens [De Savi 2011, Taylor 2011]
- fibrillin-1 + H2O -> ? (enzyme affects microfibril organization and integrity, leadint ot loss of normal microfibril function); Homo sapiens [Leeman 2002]
- fibrillin-2 + H2O -> ? (enzyme affects microfibril organization and integrity, leadint ot loss of normal microfibril function); Homo sapiens [Leeman 2002]
- fibromodulin + H2O -> ?; Bos taurus [Heathfield 2004]
- fragment Q19-K98 of fibromodulin + H2O -> ?; Bos taurus [Heathfield 2004]
- Gelatin + H2O -> ?; Mus musculus, Rattus norvegicus, Homo sapiens [Yang 2009, Lu 2009, Li 2011]
- Gelatin + H2O -> ? (high activity); Rattus norvegicus [Li 2011]
- interstitial collagen type I + H2O -> ? (fibrillar collagen); Homo sapiens [Leeman 2002]
- interstitial collagen type II + H2O -> ? (fibrillar collagen, best substrate, cleavage sites are Gly906-Leu907, Gly909-Gln910, and Gly912-Ile913); Homo sapiens [Leeman 2002]
- interstitial collagen type III + H2O -> ? (fibrillar collagen); Homo sapiens [Leeman 2002]
- protein + H2O -> peptides; Bos taurus, Rattus norvegicus, Xenopus laevis, Equus caballus, Homo sapiens, Mus musculus [Boeckmann 2003, Heikkilae 2002, Knaeuper 1997, Barmina 1999, Deng 2000, Botos 1999, Zhang 2000, Moy 2000]
- protein + H2O -> peptides (enzyme is involved in human breast cancer pathology and in arthritic processes); Homo sapiens [Gomis-Rueth 1996]
- protein + H2O -> peptides (enzyme is involved in tumor progression, significant role in the turnover of connective tissue matrix constituents); Homo sapiens [Knaeuper 1996]
- protein + H2O -> peptides (enzyme plays a key role in the matrix metalloproteinase activation cascade, and in tumor invasion and metastasis, and appears to be critical in bone metabolism and homeostasis); Homo sapiens [Leeman 2002]
- Type I collagen + H2O -> ?; Mus musculus, Homo sapiens, Rattus norvegicus [Varga 2009, Mak 2010, Cho 2010]
- Type I collagen + H2O -> ? (fibrillar type); Mus musculus, Homo sapiens, Rattus norvegicus [Li 2011]
- type II collagen + H2O -> ?; Homo sapiens, Canis lupus familiaris, Ictalurus punctatus, Mus musculus [Borzi 2010, Settle 2010, Li 2009, Gao 2010, Schnute 2010, Jiang 2010, Varga 2009, Blaney Davidson 2009, Kothapalli 2010]
- type II collagen + H2O -> ? (fibrillar type); Mus musculus, Homo sapiens, Rattus norvegicus [Li 2011]
- type II gelatin + H2O -> ?; Homo sapiens, Canis lupus familiaris [Settle 2010]
- type III collagen + H2O -> ?; Mus musculus, Rattus norvegicus [Varga 2009, Cho 2010]
- type III collagen + H2O -> ? (fibrillar type); Mus musculus, Homo sapiens, Rattus norvegicus [Li 2011]
- type X collagen + H2O -> ?; Mus musculus [Varga 2009]
- type-II collagen + H2O -> ? (the osteoarthritic cartilage type-II collagen is preferentially cleaved by the proinflammatory cytokine-induced MMP-13); Homo sapiens [Ahmad 2009b]

Substrates and products:
- MMP-13 does not act on (D)DP3 hydrogel; Homo sapiens [Giano 2011]
- collagen type XI is not cleaved by wild-type enzyme and truncated mutant; Homo sapiens [Leeman 2002]
- no activity with antithrombin III; Homo sapiens [Knaeuper 1996]
- no activity with the minor cartilage collagen type XI; Homo sapiens [Knaeuper 1997]
- stimulates bradykinin-induced tyrosine phosphorylation and activation of epidermal growth factor receptor; Mus musculus [Mukhin 2006]
- (7-methoxycoumarin)-4-yl-acetyl-Pro-Cha-Gly-norvaline-His-Ala-N-3(2,4-dinitrophenyl)-L-2,3-diaminopropionyl-NH2 + H2O -> (7-methoxycoumarin)-4-yl-acetyl-Pro-Cha-Gly + norvaline-His-Ala-N-3(2,4-dinitrophenyl)-L-2,3-diaminopropionyl-NH2; Homo sapiens [Knaeuper 1996, Knaeuper 1997]
- (7-methoxycoumarin)-4-yl-acetyl-Pro-Leu-Gly-Leu-N-3(2,4-dinitrophenyl)-L-2,3-diaminopropionyl-Ala-Arg-NH2 + H2O -> (7-methoxycoumarin)-4-yl-acetyl-Pro-Leu-Gly + Leu-N-3(2,4-dinitrophenyl)-L-2,3-diaminopropionyl-Ala-Arg-NH2; Homo sapiens [Knaeuper 1996, Knaeuper 1997]
- (7-methoxycoumarin)-4-yl-acetyl-Pro-Leu-Pro-Leu-Gly-Leu-Dpa-Ala-Arg-NH2 + H2O -> (7-methoxycoumarin)-4-yl-acetyl-Pro-Leu + Gly-Leu-Dpa-Ala-Arg-NH2; Homo sapiens [Monovich 2009]
- 2,4-dinitrophenyl-GPLGMRGL-NH2 + H2O -> ?; Homo sapiens [Deng 2000]
- 2,4-dinitrophenyl-GPLGMRSGL-NH2 + H2O -> 2,4-dinitrophenyl-GPLGM + RSGL-NH2; Homo sapiens [Leeman 2002]
- Ac-PLG(S)LLG-OEt thioester + H2O -> ?; Homo sapiens [Li 2011]
- Ac-PLG-[2-mercapto-4-methyl-pentanoyl]-LG-OC2H5 + H2O -> ? (colorimetric substrate); Homo sapiens, Rattus norvegicus [Kimura 2009]
- aggrecan + H2O -> ?; Homo sapiens, Mus musculus [Deng 2000, Botos 1999]
- aggrecan + H2O -> ? (cleavage site in the interglobular domain is PEN341-FFG); Homo sapiens [Leeman 2002]
- alpha1-Antichymotrypsin + H2O -> ? (cleavage of peptide bond Ala362-Leu363); Homo sapiens [Knaeuper 1996]
- alpha2-antichymotrypsin + H2O -> ? (degradation, cleavage site is Ala362-Leu363); Homo sapiens [Leeman 2002]
- alpha2-chain of type IV collagen + H2O -> ? (cleavage sites at amino acid residues 881 and 1000 in the triple-helical region); Homo sapiens [Deng 2000]
- alpha2-macroglobulin + H2O -> ?; Homo sapiens [Zhang 2010]
- alpha4-chain of type IV collagen + H2O -> ? (cleavage site at amino acid residue 86 in the triple-helical region); Homo sapiens [Deng 2000]
- beta-casein + H2O -> ?; Homo sapiens [Heikkilae 2002]
- bovine type B gelatin + H2O -> ?; Homo sapiens [Lu 2010]
- cartilage + H2O -> ?; Mus musculus [Botos 1999]
- collagen II + H2O -> ? (complete degradation by the isolated catalytic domain); Cervus nippon [Zhang 2016]
- Collagen type I + H2O -> ?; Mus musculus [Cheng 2009]
- Collagen type I + H2O -> ? (fibrillar, 5 to 6fold less active compared to substrate collagen type II); Homo sapiens [Knaeuper 1996]
- Collagen type I + H2O -> ? (wild-type enzyme, substrate binding is mediated by the C-terminal domain, which is essential for the triple helicase activity); Homo sapiens [Knaeuper 1997]
- collagen type I beta1,2 chain + H2O -> collagen type I alpha1,2 chain (wild-type enzyme and enzyme fragment 249-451); Homo sapiens [Knaeuper 1997]
- collagen type II + H2O -> ?; Mus musculus, Homo sapiens [Botos 1999, Maskos 2007, Mukhin 2006, Rodriguez Faba 2007]
- collagen type II + H2O -> ? (preferentially cleaves collagen type II); Homo sapiens [Ahmad 2009a]
- collagen type II + H2O -> ? (soluble, preferred substrate); Homo sapiens [Knaeuper 1996]
- collagen type II + H2O -> ? (wild-type enzyme, soluble substrate); Homo sapiens [Knaeuper 1997]
- Collagen type III + H2O -> ? (5 to 6fold less active compared to substrate collagen type II); Homo sapiens [Knaeuper 1996]
- collagen type IV + H2O -> ? (substrate alpha2-chain and alpha1-chain, wild-type enzyme and enzyme fragment 249-451); Homo sapiens [Knaeuper 1997]
- collagen type IV + H2O -> ? (wild-type enzyme and enzyme fragment 249-451); Homo sapiens [Knaeuper 1997]
- collagen type IV chain alpha1 + H2O -> ? (fibrillar collagen, wild-type enzyme and truncated mutant); Homo sapiens [Leeman 2002]
- collagen type IV chain alpha2 + H2O -> ? (fibrillar collagen, wild-type enzyme and truncated mutant); Homo sapiens [Leeman 2002]
- collagen type IX + H2O -> ? (fibrillar collagen, wild-type enzyme and truncated mutant); Homo sapiens [Leeman 2002]
- collagen type IX + H2O -> ? (wild-type enzyme and enzyme fragment 249-451); Homo sapiens [Knaeuper 1997]
- collagen type IX alpha 1 chain + H2O -> ? (cleavage releases the NC4 domain); Bos taurus [Danfelter 2007]
- collagen type VI + H2O -> ?; Homo sapiens [Zhang 2010]
- collagen type X + H2O -> 48 kDa fragment (wild-type enzyme and enzyme fragment 249-451); Homo sapiens [Knaeuper 1997]
- collagen type X + H2O -> ? (fibrillar collagen, wild-type enzyme and truncated mutant); Homo sapiens [Leeman 2002]
- collagen type XIV + H2O -> ? (alpha3-chain, wild-type enzyme and enzyme fragment 249-451); Homo sapiens [Knaeuper 1997]
- collagen type XIV + H2O -> ? (fibrillar collagen, wild-type enzyme and truncated mutant); Homo sapiens [Leeman 2002]
- decorin + H2O -> ?; Homo sapiens [Zhang 2010]
- DP1 Degrading Peptides hydrogel + H2O -> ?; Homo sapiens [Giano 2011]
- DP2 Degrading Peptides hydrogel + H2O -> ?; Homo sapiens [Giano 2011]
- DP3 Degrading Peptides hydrogel + H2O -> IKVKIKV + IKVKIKVKV(D)PPTG; Homo sapiens [Giano 2011]
- factor XII + H2O -> ? (cleavage site is Gly376-Leu377); Homo sapiens [Leeman 2002]
- fibrillin-1 + H2O -> ?; Homo sapiens [Leeman 2002]
- fibrillin-2 + H2O -> ?; Homo sapiens [Leeman 2002]
- fibrinogen alpha chain + H2O -> ?; Homo sapiens [Leeman 2002]
- fibromodulin + H2O -> ?; Bos taurus [Danfelter 2007]
- Fibronectin + H2O -> ?; Homo sapiens, Mus musculus [Leeman 2002, Botos 1999, Zhang 2010]
- Fibronectin + H2O -> ? (partial degradation by the isolated catalytic domain); Cervus nippon [Zhang 2016]
- fibronectin + H2O -> fragments of MW 100 kDa, 43 kDa, 35 kDa, and 29 kDa (native and recombinant substrate, whole substrate molecule and fragments, wild-type enzyme and enzyme fragment 249-451; product: from intact plasma fibronectin); Homo sapiens [Knaeuper 1997]
- GABA-Pro-Cha-Abu-Smc-His-Ala-Dab(5-FAM)-Ala-Lys-NH2 + H2O -> ?; Homo sapiens [Taylor 2011]
- Gelatin + H2O -> ?; Homo sapiens, Rattus norvegicus, Mus musculus [Leeman 2002, Knaeuper 1996, Li 2011, Li 2010, Meierjohann 2010]
- Gelatin + H2O -> ? (complete degradation by the isolated catalytic domain); Cervus nippon [Zhang 2016]
- Gelatin + H2O -> ? (zymographic assay); Mus musculus [Nannuru 2010]
- KKGCGPLALYG-Dabcyl-Hex + H2O -> ?; Homo sapiens [Leivonen 2006]
- large tenascin C isoform + H2O -> ? (no activity with the small isoform); Homo sapiens [Leeman 2002]
- large tenascin C isoform + H2O -> ? (wild-type enzyme and enzyme fragment 249-451); Homo sapiens [Knaeuper 1997]
- MCA-Arg-Pro-Leu-Gly-Leu-Dpa-Ala-Arg-Glu-Arg-NH2 + H2O -> ?; Canis lupus familiaris [Settle 2010]
- Mca-Lys-Pro-Leu-Gly-Leu-Dap(Dnp)-Ala-Arg-NH2 + H2O -> ?; Homo sapiens [Nuti 2009]
- Mca-Pro-(cyclohexyl)-Ala-Gly-Nva-His-Ala-Dap-(Dnp)-NH2 + H2O -> ?; Homo sapiens [De Savi 2011]
- MCA-Pro-Cha-Gly-Nva-His-Ala-Dpa-NH2 + H2O -> ?; Homo sapiens, Rattus norvegicus, Bos taurus [Baragi 2009]
- perlecan + H2O -> ?; Homo sapiens [Leeman 2002]
- plasminogen activator inhibitor + H2O -> ? (degradation); Homo sapiens [Leeman 2002]
- plasminogen activator inhibitor 2 + H2O -> ?; Homo sapiens [Knaeuper 1996]
- protein + H2O -> peptides; Homo sapiens [Leeman 2002, Knaeuper 1996, Gomis-Rueth 1996]
- protein + H2O -> peptides (substrate specificity and cleavage site determination via phage display approach); Homo sapiens [Deng 2000]
- protein + H2O -> peptides (substrate specificity, overview); Homo sapiens [Knaeuper 1997]
- serglycin + H2O -> ?; Homo sapiens [Zhang 2010]
- syndecan 4 + H2O -> ?; Homo sapiens [Zhang 2010]
- TIMP1 + H2O -> ?; Homo sapiens [Zhang 2010]
- Transforming growth factor + H2O -> ? (cleavage site at amino acid residue 150 in the latency-associated peptide); Homo sapiens [Deng 2000]
- transforming growth factor-beta1 + H2O -> ?; Homo sapiens [Leeman 2002]
- type II collagen + H2O -> ? (full-length substrate from bovine); Homo sapiens, Canis lupus familiaris [Settle 2010]
- type II collagen + H2O -> ? (the hemopexin domain of the protease is critical for substrate specificity); Homo sapiens [Kothapalli 2010]
- type II gelatin + H2O -> ? (full-length substrate from bovine); Homo sapiens, Canis lupus familiaris [Settle 2010]
- xylosyltransferase 1 + H2O -> ?; Homo sapiens [Zhang 2010]

References:
[Boeckmann 2003] Boeckmann, B.; Bairoch, A.; Apweiler, R.; Blatter, M.C.; Estreicher, A.; Gasteiger, E.; Martin M.J.; Michoud, K.; O'Donovan, C.; Phan, I.; Pilbout, S.; Schneider, M. The SWISS-PROT protein knowledgebase and its supplement TrEMBL (2003), Nucleic Acids Res., 31, 365-370.
[Heikkilae 2002] Heikkilae, P.; Teronen, O.; Moilanen, M.; Konttinen, Y.T.; Hanemaaijer, R.; Laitinen, M.; Maisi, P.; van der Pluijm, G.; Bartlett, J.D.; Salo, T.; Sorsa, T. Bisphosphonates inhibit stromelysin-1 (MMP-3), matrix metalloelastase (MMP-12), collagenase-3 (MMP-13) and enamelysin (MMP-20), but not urokinase-type plasminogen activator, and diminish invasion and migration of human malignant and endothelial cell lines (2002), Anticancer Drugs, 13, 245-254.
[Leeman 2002] Leeman, M.F.; Curran, S.; Murray, G.I. The structure, regulation, and function of human matrix metalloproteinase-13 (2002), Crit. Rev. Biochem. Mol. Biol., 37, 149-166.
[Knaeuper 1996] Knaeuper, V.; Lopez-Otin, C.; Smith, B.; Knight, G.; Murphy, G. Biochemical characterization of human collagenase-3 (1996), J. Biol. Chem., 271, 1544-1550.
[Knaeuper 1997] Knaeuper, V.; Cowell, S.; Smith, B.; Lopez-Otin, C.; O'Shea, M.; Morris, H.; Zardi, L.; Murphy, G. The role of the C-terminal domain of human collagenase-3 (MMP-13) in the activation of procollagenase-3, substrate specificity, and tissue inhibitor of metalloproteinase interaction (1997), J. Biol. Chem., 272, 7608-7616.
[Barmina 1999] Barmina, O.Y.; Walling, H.W.; Fiacco, G.J.; Freije, J.M.; Lopez-Otin, C.; Jeffrey, J.J.; Partridge, N.C. Collagenase-3 binds to a specific receptor and requires the low density lipoprotein receptor-related protein for internalization (1999), J. Biol. Chem., 274, 30087-30093.
[Deng 2000] Deng, S.J.; Bickett, D.M.; Mitchell, J.L.; Lambert, M.H.; Blackburn, R.K.; Carter, H.L., 3rd; Neugebauer, J.; Pahel, G.; Weiner, M.P.; Moss, M.L. Substrate specificity of human collagenase 3 assessed using a phage-displayed peptide library (2000), J. Biol. Chem., 275, 31422-31427.
[Gomis-Rueth 1996] Gomis-Rueth, F.X.; Gohlke, U.; Betz, M.; Knauper, V.; Murphy, G.; Lopez-Otin, C.; Bode, W. The helping hand of collagenase-3 (MMP-13): 2.7 A crystal structure of its C-terminal haemopexin-like domain (1996), J. Mol. Biol., 264, 556-566.
[Botos 1999] Botos, I.; Meyer, E.; Swanson, S.M.; Lemaitre, V.; Eeckhout, Y.; Meyer, E.F. Structure of recombinant mouse collagenase-3 (MMP-13) (1999), J. Mol. Biol., 292, 837-844.
[Zhang 2000] Zhang, X.; Gonnella, N.C.; Koehn, J.; Pathak, N.; Ganu, V.; Melton, R.; Parker, D.; Hu, S.I.; Nam, K.Y. Solution structure of the catalytic domain of human collagenase-3 (MMP-13) complexed to a potent non-peptidic sulfonamide inhibitor: binding comparison with stromelysin-1 and collagenase-1 (2000), J. Mol. Biol., 301, 513-524.
[Moy 2000] Moy, F.J.; Chanda, P.K.; Chen, J.M.; Cosmi, S.; Edris, W.; Levin, J.I.; Powers, R. High-resolution solution structure of the catalytic fragment of human collagenase-3 (MMP-13) complexed with a hydroxamic acid inhibitor (2000), J. Mol. Biol., 302, 671-689.
[Kohno 2006] Kohno, T.; Hochigai, H.; Yamashita, E.; Tsukihara, T.; Kanaoka, M. Crystal structures of the catalytic domain of human stromelysin-1 (MMP-3) and collagenase-3 (MMP-13) with a hydroxamic acid inhibitor SM-25453 (2006), Biochem. Biophys. Res. Commun., 344, 315-322.
[Bikadi 2006] Bikadi, Z.; Hazai, E.; Zsila, F.; Lockwood, S.F. Molecular modeling of non-covalent binding of homochiral (3S,3S)-astaxanthin to matrix metalloproteinase-13 (MMP-13) (2006), Bioorg. Med. Chem., 14, 5451-5458.
[Engel 2005] Engel, C.K.; Pirard, B.; Schimanski, S.; Kirsch, R.; Habermann, J.; Klingler, O.; Schlotte, V.; Weithmann, K.U.; Wendt, K.U. Structural basis for the highly selective inhibition of MMP-13 (2005), Chem. Biol., 12, 181-189.
[Zijlstra 2004] Zijlstra, A.; Aimes, R.T.; Zhu, D.; Regazzoni, K.; Kupriyanova, T.; Seandel, M.; Deryugina, E.I.; Quigley, J.P. Collagenolysis-dependent angiogenesis mediated by matrix metalloproteinase-13 (collagenase-3) (2004), J. Biol. Chem., 279, 27633-27645.
[Heathfield 2004] Heathfield, T.F.; Oennerfjord, P.; Dahlberg, L.; Heinegard, D. Cleavage of fibromodulin in cartilage explants involves removal of the N-terminal tyrosine sulfate-rich region by proteolysis at a site that is sensitive to matrix metalloproteinase-13 (2004), J. Biol. Chem., 279, 6286-6295.
[Toriseva 2006] Toriseva, M.J.; Ala-Aho, R.; Karvinen, J.; Baker, A.H.; Marjomaeki, V.S.; Heino, J.; Kaehaeri, V.M. Collagenase-3 (MMP-13) enhances remodeling of three-dimensional collagen and promotes survival of human skin fibroblasts (2006), J. Invest. Dermatol., 127, 49-59.
[Danfelter 2007] Danfelter, M.; Oennerfjord, P.; Heinegard, D. Fragmentation of proteins in cartilage treated with interleukin-1: Specific cleavage of type IX collagen by matrix metalloproteinase 13 releases the NC4 domain (2007), J. Biol. Chem., 282, 36933-36941.
[Maskos 2007] Maskos, K.; Lang, R.; Tschesche, H.; Bode, W. Flexibility and variability of TIMP binding: X-ray structure of the complex between collagenase-3/MMP-13 and TIMP-2 (2007), J. Mol. Biol., 366, 1222-1231.
[Mukhin 2006] Mukhin, Y.V.; Gooz, M.; Raymond, J.R.; Garnovskaya, M.N. Collagenase-2 and -3 mediate epidermal growth factor receptor transactivation by bradykinin B2 receptor in kidney cells (2006), J. Pharmacol. Exp. Ther., 318, 1033-1043.
[Leivonen 2006] Leivonen, S.K.; Ala-Aho, R.; Koli, K.; Grenman, R.; Peltonen, J.; Kaehaeri, V.M. Activation of Smad signaling enhances collagenase-3 (MMP-13) expression and invasion of head and neck squamous carcinoma cells (2006), Oncogene, 25, 2588-2600.
[Rodriguez Faba 2007] Rodriguez Faba, O.; Fernandez Gomez, J.M.; Palou Redorta, J.; Escaf Barmadah, S.; Vizoso, F.; Villavicencio Mavrich, H. Significance of collagenase 3 (matrix metalloproteinase 13) in invasive bladder cancer: correlation with pathological parameters (2007), Urol. Int., 78, 140-144.
[Monovich 2009] Monovich, L.G.; Tommasi, R.A.; Fujimoto, R.A.; Blancuzzi, V.; Clark, K.; Cornell, W.D.; Doti, R.; Doughty, J.; Fang, J.; Farley, D.; Fitt, J.; Ganu, V.; Goldberg, R.; Goldstein, R.; Lavoie, S.; Kulathila, R.; Macchia, W.; Parker, D.T.; Melton, R.; OByrne, E.; Pastor, G.; Pellas, T.; Quadros, E.; Reel, N. Discovery of potent, selective, and orally active carboxylic acid based inhibitors of matrix metalloproteinase-13 (2009), J. Med. Chem., 52, 3523-3538.
[Ahmad 2009a] Ahmad, R.; Sylvester, J.; Ahmad, M.; Zafarullah, M. Adaptor proteins and Ras synergistically regulate IL-1-induced ADAMTS-4 expression in human chondrocytes (2009), J. Immunol., 182, 5081-5087.
[Ansell 2009] Ansell, A.; Jerhammar, F.; Ceder, R.; Grafstroem, R.; Grenman, R.; Roberg, K. Matrix metalloproteinase-7 and -13 expression associate to cisplatin resistance in head and neck cancer cell lines (2009), Oral Oncol., 45, 866-871.
[Lausch 2009] Lausch, E.; Keppler, R.; Hilbert, K.; Cormier-Daire, V.; Nikkel, S.; Nishimura, G.; Unger, S.; Spranger, J.; Superti-Furga, A.; Zabel, B. Mutations in MMP9 and MMP13 determine the mode of inheritance and the clinical spectrum of metaphyseal anadysplasia (2009), Am. J. Hum. Genet., 85, 168-178.
[Baragi 2009] Baragi, V.M.; Becher, G.; Bendele, A.M.; Biesinger, R.; Bluhm, H.; Boer, J.; Deng, H.; Dodd, R.; Essers, M.; Feuerstein, T. et al. A new class of potent matrix metalloproteinase 13 inhibitors for potential treatment of osteoarthritis: Evidence of histologic and clinical efficacy without musculoskeletal toxicity in rat models (2009), Arthritis Rheum., 60, 2008-2018.
[Borzi 2010] Borzi, R.M.; Olivotto, E.; Pagani, S.; Vitellozzi, R.; Neri, S.; Battistelli, M.; Falcieri, E.; Facchini, A.; Flamigni, F.; Penzo, M.; Platano, D.; Santi, S.; Facchini, A.; Marcu, K.B. Matrix metalloproteinase 13 loss associated with impaired extracellular matrix remodeling disrupts chondrocyte differentiation by concerted effects on multiple regulatory factors (2010), Arthritis Rheum., 62, 2370-2381.
[Settle 2010] Settle, S.; Vickery, L.; Nemirovskiy, O.; Vidmar, T.; Bendele, A.; Messing, D.; Ruminski, P.; Schnute, M.; Sunyer, T. Cartilage degradation biomarkers predict efficacy of a novel highly selective matrix metalloproteinase 13 inhibitor in a dog model of osteoarthritis: Multivariate analysis confirmed that modulation of type II collagen aggrecan degradation peptides paralle (2010), Arthritis Rheum., 62, 3006-3015.
[Cheng 2009] Cheng, C.; Tempel, D.; van Haperen, R.; van Damme, L.; Alguer, M.; Krams, R.; de Crom, R. Activation of MMP8 and MMP13 by angiotensin II correlates to severe intra-plaque hemorrhages and collagen breakdown in atherosclerotic lesions with a vulnerable phenotype (2009), Atherosclerosis, 204, 26-33.
[Lu 2010] Lu, D.Y.; Leung, Y.M.; Cheung, C.W.; Chen, Y.R.; Wong, K.L. Glial cell line-derived neurotrophic factor induces cell migration and matrix metalloproteinase-13 expression in glioma cells (2010), Biochem. Pharmacol., 80, 1201-1209.
[Li 2009] Li, W.; Hu, Y.; Li, J.; Thomason, J.R.; DeVincentis, D.; Du, X.; Wu, J.; Hotchandani, R.; Rush, T.S.; Skotnicki, J.S.; Tam, S.; Chockalingam, P.S.; Morris, E.A.; Levin, J.I. 3,4-Disubstituted benzofuran P1 MMP-13 inhibitors: optimization of selectivity and reduction of protein binding (2009), Bioorg. Med. Chem. Lett., 19, 4546-4550.
[Gao 2010] Gao, D.A.; Xiong, Z.; Heim-Riether, A.; Amodeo, L.; August, E.M.; Cao, X.; Ciccarelli, L.; Collins, B.K.; Harrington, K.; Haverty, K.; Hill-Drzewi, M.; Li, X.; Liang, S.; Margarit, S.M.; Moss, N.; Nagaraja, N.; Proudfoot, J.; Roman, R.; Schlyer, S.; Keenan, L.S.; Taylor, S.; Wellenzohn, B.; Wiedenmayer, D.; Li, J.; Farrow, N.A. SAR studies of non-zinc-chelating MMP-13 inhibitors: improving selectivity and metabolic stability (2010), Bioorg. Med. Chem. Lett., 20, 5039-5043.
[Schnute 2010] Schnute, M.E.; OBrien, P.M.; Nahra, J.; Morris, M.; Howard Roark, W.; Hanau, C.E.; Ruminski, P.G.; Scholten, J.A.; Fletcher, T.R.; Hamper, B.C.; Carroll, J.N.; Patt, W.C.; Shieh, H.S.; Collins, B.; Pavlovsky, A.G.; Palmquist, K.E.; Aston, K.W.; Hitchcock, J.; Rogers, M.D.; McDonald, J.; Johnson, A.R.; Munie, G.E. Discovery of (pyridin-4-yl)-2H-tetrazole as a novel scaffold to identify highly selective matrix metalloproteinase-13 inhibitors for the treatment of osteoarthritis (2010), Bioorg. Med. Chem. Lett., 20, 576-580.
[Mak 2009] Mak, I.W.; Cowan, R.W.; Popovic, S.; Colterjohn, N.; Singh, G.; Ghert, M. Upregulation of MMP-13 via Runx2 in the stromal cell of Giant Cell Tumor of bone (2009), Bone, 45, 377-386.
[Nannuru 2010] Nannuru, K.C.; Futakuchi, M.; Varney, M.L.; Vincent, T.M.; Marcusson, E.G.; Singh, R.K. Matrix metalloproteinase (MMP)-13 regulates mammary tumor-induced osteolysis by activating MMP9 and transforming growth factor-beta signaling at the tumor-bone interface (2010), Cancer Res., 70, 3494-3504.
[Lederle 2010] Lederle, W.; Hartenstein, B.; Meides, A.; Kunzelmann, H.; Werb, Z.; Angel, P.; Mueller, M.M. MMP13 as a stromal mediator in controlling persistent angiogenesis in skin carcinoma (2010), Carcinogenesis, 31, 1175-1184.
[Lecomte 2011] Lecomte, J.; Louis, K.; Detry, B.; Blacher, S.; Lambert, V.; Bekaert, S.; Munaut, C.; Paupert, J.; Blaise, P.; Foidart, J.M.; Rakic, J.M.; Krane, S.M.; Noel, A. Bone marrow-derived mesenchymal cells and MMP13 contribute to experimental choroidal neovascularization (2011), Cell. Mol. Life Sci., 68, 677-686.
[Jiang 2010] Jiang, Y.; Abernathy, J.W.; Peatman, E.; Liu, H.; Wang, S.; Xu, D.H.; Kucuktas, H.; Klesius, P.; Liu, Z. Identification and characterization of matrix metalloproteinase-13 sequence structure and expression during embryogenesis and infection in channel catfish (Ictalurus punctatus) (2010), Dev. Comp. Immunol., 34, 590-597.
[Varga 2009] Varga, F.; Rumpler, M.; Spitzer, S.; Karlic, H.; Klaushofer, K. Osteocalcin attenuates T3- and increases vitamin D3-induced expression of MMP-13 in mouse osteoblasts (2009), Endocr. J., 56, 441-450.
[Mak 2010] Mak, I.W.; Seidlitz, E.P.; Cowan, R.W.; Turcotte, R.E.; Popovic, S.; Wu, W.C.; Singh, G.; Ghert, M. Evidence for the role of matrix metalloproteinase-13 in bone resorption by giant cell tumor of bone (2010), Hum. Pathol., 41, 1320-1329.
[Yang 2009] Yang, C.M.; Hsieh, H.L.; Yao, C.C.; Hsiao, L.D.; Tseng, C.P.; Wu, C.B. Protein kinase C-delta transactivates platelet-derived growth factor receptor-alpha in mechanical strain-induced collagenase 3 (matrix metalloproteinase-13) expression by osteoblast-like cells (2009), J. Biol. Chem., 284, 26040-26050.
[Lu 2009] Lu, D.Y.; Yu, W.H.; Yeh, W.L.; Tang, C.H.; Leung, Y.M.; Wong, K.L.; Chen, Y.F.; Lai, C.H.; Fu, W.M. Hypoxia-induced matrix metalloproteinase-13 expression in astrocytes enhances permeability of brain endothelial cells (2009), J. Cell. Physiol., 220, 163-173.
[Blaney Davidson 2009] Blaney Davidson, E.N.; Remst, D.F.; Vitters, E.L.; van Beuningen, H.M.; Blom, A.B.; Goumans, M.J.; van den Berg, W.B.; van der Kraan, P.M. Increase in ALK1/ALK5 ratio as a cause for elevated MMP-13 expression in osteoarthritis in humans and mice (2009), J. Immunol., 182, 7937-7945.
[Nuti 2009] Nuti, E.; Casalini, F.; Avramova, S.I.; Santamaria, S.; Cercignani, G.; Marinelli, L.; La Pietra, V.; Novellino, E.; Orlandini, E.; Nencetti, S.; Tuccinardi, T.; Martinelli, A.; Lim, N.H.; Visse, R.; Nagase, H.; Rossello, A. N-O-isopropyl sulfonamido-based hydroxamates: design, synthesis and biological evaluation of selective matrix metalloproteinase-13 inhibitors as potential therapeutic agents for osteoarthritis (2009), J. Med. Chem., 52, 4757-4773.
[Tabuchi 2009] Tabuchi, S.; Sakuta, T.; Oyama, T.; Tokuda, M.; Tatsuyama, S.; Kajihara, T.; Nagaoka, S.; Beppu, M.; Sugihara, K.; Ikebe, T.; Shirasuna, K.; Torii, M. Runt-related gene 2 is involved in the inhibition of matrix metalloproteinase-13 expression by roxithromycin in human gingival epithelial cell cultures (2009), J. Periodontal Res., 44, 283-288.
[Kimura 2009] Kimura, H.; Yukitake, H.; Suzuki, H.; Tajima, Y.; Gomaibashi, K.; Morimoto, S.; Funabashi, Y.; Yamada, K.; Takizawa, M. The chondroprotective agent ITZ-1 inhibits interleukin-1beta-induced matrix metalloproteinase-13 production and suppresses nitric oxide-induced chondrocyte death (2009), J. Pharmacol. Sci., 110, 201-211.
[Li 2011] Li, J.J.; Johnson, A.R. Selective MMP13 inhibitors (2011), Med. Res. Rev., 31, 863-894.
[Leonardi 2010] Leonardi, R.; Matthews, J.B.; Caltabiano, R.; Greco, M.; Lombardo, C.; Loreto, C.; Santarelli, A.; Muzio, L.L. MMP-13 expression in keratocyst odontogenic tumour associated with NBCCS and sporadic keratocysts (2010), Oral Dis., 16, 795-800.
[Ahmad 2009b] Ahmad, R.; El Mabrouk, M.; Sylvester, J.; Zafarullah, M. Human osteoarthritic chondrocytes are impaired in matrix metalloproteinase-13 inhibition by IFN-gamma due to reduced IFN-gamma receptor levels (2009), Osteoarthritis Cartilage, 17, 1049-1055.
[Kothapalli 2010] Kothapalli, R.; Khan, A.M.; Basappa, A.M.; Gopalsamy, A.; Chong, Y.S.; Annamalai, L. Cheminformatics-based drug design approach for identification of inhibitors targeting the characteristic residues of MMP-13 hemopexin domain (2010), PLoS ONE, 5, e12494.
[Cho 2010] Cho, B.S.; Roelofs, K.J.; Ford, J.W.; Henke, P.K.; Upchurch, G.R. Decreased collagen and increased matrix metalloproteinase-13 in experimental abdominal aortic aneurysms in males compared with females (2010), Surgery, 147, 258-267.
[Li 2010] Li, C.H.; Cheng, Y.W.; Liao, P.L.; Yang, Y.T.; Kang, J.J. Chloramphenicol causes mitochondrial stress, decreases ATP biosynthesis, induces matrix metalloproteinase-13 expression, and solid-tumor cell invasion (2010), Toxicol. Sci., 116, 140-150.
[Giano 2011] Giano, M.C.; Pochan, D.J.; Schneider, J.P. Controlled biodegradation of self-assembling beta-hairpin peptide hydrogels by proteolysis with matrix metalloproteinase-13 (2011), Biomaterials, 32, 6471-6477.
[De Savi 2011] De Savi, C.; Morley, A.D.; Ting, A.; Nash, I.; Karabelas, K.; Wood, C.M.; James, M.; Norris, S.J.; Karoutchi, G.; Rankine, N.; Hamlin, G.; Macfaul, P.A.; Ryan, D.; Baker, S.V.; Hargreaves, D.; Gerhardt, S. Selective non zinc binding inhibitors of MMP13 (2011), Bioorg. Med. Chem. Lett., 21, 4215-4219.
[Vicini 2011] Vicini, P.; Crasc์, L.; Incerti, M.; Ronsisvalle, S.; Cardile, V.; Panico, A. Benzisothiazolyliminothiazolidin-4-ones with chondroprotective properties: Searching for potent and selective inhibitors of MMP-13 (2011), ChemMedChem, 6, 1199-1202.
[Zhang 2010] Zhang, L.; Yang, M.; Yang, D.; Cavey, G.; Davidson, P.; Gibson, G. Molecular interactions of MMP-13 C-terminal domain with chondrocyte proteins (2010), Connect. Tissue Res., 51, 230-239.
[Taylor 2011] Taylor, S.J.; Abeywardane, A.; Liang, S.; Muegge, I.; Padyana, A.K.; Xiong, Z.; Hill-Drzewi, M.; Farmer, B.; Li, X.; Collins, B.; Li, J.X.; Heim-Riether, A.; Proudfoot, J.; Zhang, Q.; Goldberg, D.; Zuvela-Jelaska, L.; Zaher, H.; Li, J.; Farrow, N.A. Fragment-based discovery of indole inhibitors of matrix metalloproteinase-13 (2011), J. Med. Chem., 54, 8174-8187.
[Meierjohann 2010] Meierjohann, S.; Hufnagel, A.; Wende, E.; Kleinschmidt, M.A.; Wolf, K.; Friedl, P.; Gaubatz, S.; Schartl, M. MMP13 mediates cell cycle progression in melanocytes and melanoma cells: in vitro studies of migration and proliferation (2010), Mol. Cancer, 9, 201.
[Naito 2012] Naito, S.; Takahashi, T.; Onoda, J.; Yamauchi, A.; Kawai, T.; Kishino, J.; Yamane, S.; Fujii, I.; Fukui, N.; Numata, Y. Development of a neutralizing antibody specific for the active form of matrix metalloproteinase-13 (2012), Biochemistry, 51, 8877-8884.
[Nara 2014a] Nara, H.; Sato, K.; Naito, T.; Mototani, H.; Oki, H.; Yamamoto, Y.; Kuno, H.; Santou, T.; Kanzaki, N.; Terauchi, J.; Uchikawa, O.; Kori, M. Thieno[2,3-d]pyrimidine-2-carboxamides bearing a carboxybenzene group at 5-position: Highly potent, selective, and orally available MMP-13 inhibitors interacting with the S1'' binding site (2014), Bioorg. Med. Chem., 22, 5487-5505.
[Lu 2013] Lu, H.; Wang, S.; Li, Q.; Wang, Y. Design, synthesis and evaluation of 6-oxo-1, 6-dihydropyrimidine-2,5-dicarboxamide derivatives as MMP 13 inhibitors (2013), Chem. Res. Chin. Univ., 29, 67-70.
[Stura 2013] Stura, E.A.; Visse, R.; Cuniasse, P.; Dive, V.; Nagase, H. Crystal structure of full-length human collagenase 3 (MMP-13) with peptides in the active site defines exosites in the catalytic domain (2013), FASEB J., 27, 4395-4405.
[Howes 2014] Howes, J.M.; Bihan, D.; Slatter, D.A.; Hamaia, S.W.; Packman, L.C.; Knauper, V.; Visse, R.; Farndale, R.W. The recognition of collagen and triple-helical toolkit peptides by MMP-13: sequence specificity for binding and cleavage (2014), J. Biol. Chem., 289, 24091-24101.
[Nara 2014b] Nara, H.; Sato, K.; Naito, T.; Mototani, H.; Oki, H.; Yamamoto, Y.; Kuno, H.; Santou, T.; Kanzaki, N.; Terauchi, J.; Uchikawa, O.; Kori, M. Discovery of novel, highly potent, and selective quinazoline-2-carboxamide-based matrix metalloproteinase (MMP)-13 inhibitors without a zinc binding group using a structure-based design approach (2014), J. Med. Chem., 57, 8886-8902.
[Filomia 2012] Filomia, F.; Saxena, P.; Durante, C.; De Rienzo, F.; Cocchi, M.; Menziani, M. Computational insights into ADAMTS4, ADAMTS5 and MMP13 inhibitor selectivity (2012), Mol. Inform., 31, 421-430.
[Nara 2016] Nara, H.; Sato, K.; Kaieda, A.; Oki, H.; Kuno, H.; Santou, T.; Kanzaki, N.; Terauchi, J.; Uchikawa, O.; Kori, M. Design, synthesis, and biological activity of novel, potent, and highly selective fused pyrimidine-2-carboxamide-4-one-based matrix metalloproteinase (MMP)-13 zinc-binding inhibitors (2016), Bioorg. Med. Chem., 24, 6149-6165 .
[Satish Kumar 2019] Satish Kumar, K.; Velayutham, R.; Roy, K.K. A systematic computational analysis of human matrix metalloproteinase 13 (MMP-13) crystal structures and structure-based identification of prospective drug candidates as MMP-13 inhibitors repurposable for osteoarthritis (2019), J. Biomol. Struct. Dyn., 12, 1-13 .
[Prystupa 2015] Prystupa, A.; Szpetnar, M.; Boguszewska-Czubara, A.; Grzybowski, A.; Sak, J.; Zaluska, W. Activity of MMP1 and MMP13 and amino acid metabolism in patients with alcoholic liver cirrhosis (2015), Med. Sci. Monit., 21, 1008-1014 .
[Zhang 2016] Zhang, X.; Wang, J.; Liu, M.; Wang, S.; Zhang, H.; Zhao, Y. Cloning, expression, purification, and characterization of the catalytic domain of sika deer MMP-13 (2016), Protein Expr. Purif., 127, 16-21 .